3-oxo-5alpha-steroid 4-dehydrogenase (acceptor)
Rhea reaction RHEA:13805

Enzyme classification: EC 1.3.99.5, 3-oxo-5alpha-steroid 4-dehydrogenase (acceptor)
Equation: a 3-oxo-5alpha-steroid + A = a 3-oxo-Delta(4)-steroid + AH2
Left side:
- a 3-oxo-5alpha-steroid [3-oxo-5α-steroid]: CHEBI:13601; formula C19H29OR, charge 0; SMILES *C1CCC2C3CC[C@H]4CC(=O)CCC4(C)C3CCC12C
- A [hydrogen acceptor]: CHEBI:13193; formula R, charge 0; SMILES *
Right side:
- a 3-oxo-Delta(4)-steroid [3-oxo-Δ4 steroid]: CHEBI:47909; formula C19H27OR, charge 0; SMILES *C1CCC2C3CCC4=CC(=O)CCC4(C)C3CCC12C
- AH2 [hydrogen donor]: CHEBI:17499; formula H2R, charge 0; SMILES [H]*[H]
Reaction SMILES (left to right): *C1CCC2C3CC[C@@]4([H])CC(=O)CCC4(C)C3CCC12C.*>>*C1CCC2C3CCC4=CC(=O)CCC4(C)C3CCC12C.[H]*[H]
Status: approved, chemically balanced.
Gene Ontology function: GO:0003865 3-oxo-5-alpha-steroid 4-dehydrogenase activity
Cross-references: KEGG R02643; MetaCyc RXN-13682
General form of 3 reaction(s):
- 5alpha-androstan-3,17-dione + A = androst-4-ene-3,17-dione + AH2 (RHEA:51048)
- 5alpha-androst-1-ene-3,17-dione + A = androsta-1,4-diene-3,17-dione + AH2 (RHEA:51060)
- a 3-oxo-5alpha-steroid + NADP(+) = a 3-oxo-Delta(4)-steroid + NADPH + H(+) (RHEA:54384)

Enzymes curated in Swiss-Prot (2 proteins, 2 organisms):
- Comamonas testosteroni (Pseudomonas testosteroni): 3-oxo-5-alpha-steroid 4-dehydrogenase (Q59327; experimental; PMID:8655514)
- Rhodococcus jostii (strain RHA1): RHA1_ro05698, 3-oxo-5-alpha-steroid 4-dehydrogenase (Q0S4Q9; physiological direction left-to-right; experimental; PMID:22102045, PMID:22833669)

Literature: PMID:12902225, PMID:8655514
